SERP1: innate immunity interactions
Curated in InnateDB. Organism: Homo sapiens.

APP physically associates with SERP1 (physical association). protein array, PMID 21832049